Paper: PMC8721938
Pathway figure: Review on molnupiravir as a promising oral drug for the treatment of COVID-19
